Pathway: L-threonine biosynthesis
Organism: Campylobacter hominis (strain ATCC BAA-381 / DSM 21671 / CCUG 45161 / LMG 19568 / NCTC 13146 / CH001A)

Class: Amino-acid biosynthesis

Sub-pathway: L-threonine from L-aspartate
Step 4 of 5: Homoserine kinase, gene thrB (CHAB381_1681), UniProt A7I3V2, EC 2.7.1.39
  L-homoserine + ATP = O-phospho-L-homoserine + ADP + H(+) [RHEA:13985]
  Location: Cytoplasm
  Function: Catalyzes the ATP-dependent phosphorylation of L-homoserine to L-homoserine phosphate.
  Evidence for the pathway: by sequence model
